Organism: Homo sapiens
Category: Metabolite Pathway / Drug Action

## Compounds and other labels in the diagram
Sulfapyridine

Pathway: Sulfapyridine Drug Metabolism Action Pathway (SMP0143325, PW144993)